N-myristoyl-D-asparagine, cis-7-tetradecenoyl-D-asparagine, (R)-N1-((S)-5-oxohexan-2-yl)-2-tetradecanamidosuccinamide, colibactin and 1 more biosynthetic gene cluster from Escherichia coli (MIBiG BGC0000972)

Organism: Escherichia coli (NCBI taxon 562)
Biosynthetic class: NRPS, Type I (thioesterases clbQ); PKS, Type I
Locus: AM229678.1. Evidence linking the locus to the compound: Knock-out studies; Heterologous expression
Annotation: completeness complete, quality questionable.

Compounds
N-myristoyl-D-asparagine: C18H34N2O4, 342.2519 Da; SMILES CCCCCCCCCCCCCC(N[C@@H](C(O)=O)CC(N)=O)=O; bioactivity: other; database ids pubchem:102500690
cis-7-tetradecenoyl-D-asparagine: C18H32N2O4, 340.2362 Da; SMILES CCCCCCC=CCCCCCC(N[C@@H](C(O)=O)CC(N)=O)=O; database ids pubchem:145720652
(R)-N1-((S)-5-oxohexan-2-yl)-2-tetradecanamidosuccinamide: C24H45N3O4, 439.3410 Da; SMILES CCCCCCCCCCCCCC(N[C@@H](C(N[C@@H](C)CCC(C)=O)=O)CC(N)=O)=O; database ids pubchem:121232603
colibactin: class Linear; moieties gamma-lactam, thiazole; SMILES C[C@H]1CCC(=N1)C2=C(C3(CC3)NC2=O)CC(=O)NCC4=NC(=CS4)C(=O)C(=O)C5=NC(=CS5)C(=O)CNC(=O)CC6=C(C(=O)NC67CC7)C8=N[C@H](CC8)C; bioactivity: DNA-interfering; database ids pubchem:138805674, chebi:156303
precolibactin 1489: class Lipopeptide, Macrocyclic; SMILES C(CCCCCCCCCCCC)C(=O)N[C@H](CC(=O)N)C(N[C@H](CCC(CC(=O)N[C@]1(CC1)C(=O)CC(=O)NCC(=O)c1csc(C2C3(O)c4csc(CNC(=O)CC(=O)[C@]5(CC5)NC(=O)CC(CC[C@H](C)NC(=O)[C@@H](CC(=O)N)NC(=O)CCCCCCCCCCCCC)(O3)N=2)n4)n1)=O)C)=O

Genes, in cluster order
intP4 (CAJ76281.1; 423 aa, + strand): bacteriophage integrase. predicted role: other
CAJ76282.1 (170 aa, - strand): hypothetical protein
clbQ (CAJ76283.1; 240 aa, - strand): putative thioesterase. predicted role: biosynthetic, additional; domain order Thioesterase
clbP (CAJ76284.1; 504 aa, - strand): putative penicillin binding protein. predicted role: biosynthetic, additional
clbO (CAJ76285.1; 819 aa, - strand): putative polyketide synthase. predicted role: biosynthetic, additional; domain order PKS_KS(Hybrid-KS)
clbN (CAJ76286.1; 1455 aa, - strand): putative non-ribosomal peptide synthetase. predicted role: biosynthetic; domain order Condensation_Starter - AMP-binding - PP-binding
clbM (CAJ76287.1; 479 aa, - strand): putative drug/sodium antiporter. predicted role: transport
clbL (CAJ76288.1; 487 aa, - strand): putative amidase. predicted role: biosynthetic, additional
clbK (CAJ76289.1; 2154 aa, - strand): putative hybrid non-ribosomal peptide-polyketide synthetase. predicted role: biosynthetic; domain order PKS_KS(Hybrid-KS) - PCP - Heterocyclization - AMP-binding - PCP
clbJ (CAJ76290.1; 2166 aa, - strand): putative non-ribosomal peptide synthase. predicted role: biosynthetic; domain order Condensation_LCL - AMP-binding - PCP - Heterocyclization - AMP-binding - PCP
clbI (CAJ76291.1; 1010 aa, - strand): putative polyketide synthase. predicted role: biosynthetic; domain order PKS_KS(Hybrid-KS) - PKS_AT - PCP
clbH (CAJ76292.1; 1598 aa, - strand): putative non-ribosomal peptide synthase. predicted role: biosynthetic; domain order AMP-binding - Condensation_LCL - AMP-binding - PCP
clbG (CAJ76293.1; 422 aa, - strand): putative malonyl-CoA transacylase. predicted role: biosynthetic, additional; domain order PKS_AT
clbF (CAJ76294.1; 376 aa, - strand): putative acyl-CoA dehydrogenase. predicted role: biosynthetic, additional; domains Acyl-CoA_dh_N, Acyl-CoA_dh_M, Acyl-CoA_dh_1
clbE (CAJ76295.1; 82 aa, - strand): putative D-alanyl carrier protein. predicted role: biosynthetic, additional; domain order PP-binding
clbD (CAJ76296.1; 289 aa, - strand): putative 3-hydroxyacyl-CoA dehydrogenase. predicted role: biosynthetic, additional
clbC (CAJ76297.1; 866 aa, - strand): putative polyketide synthase. predicted role: biosynthetic, additional; domain order PKS_KS(Hybrid-KS) - PP-binding
clbB (CAJ76298.1; 3206 aa, - strand): putative hybrid polyketide-non-ribosomal peptide synthetase. predicted role: biosynthetic; domain order Condensation_DCL - AMP-binding - PCP - PKS_KS(Hybrid-KS) - PKS_AT - PKS_KR - PKS_DH2 - PKS_ER - PCP
clbR (CAJ76299.1; 70 aa, + strand): putative regulatory protein. predicted role: regulatory
clbA (CAJ76300.1; 244 aa, + strand): putative 4'-phosphopantetheinyl transferase. predicted role: biosynthetic, additional; domain order ACPS
CAJ76301.1 (88 aa, + strand): IS1400 transposase A. predicted role: other
CAJ76302.1 (159 aa, + strand): IS1400 transposase B. predicted role: other
CAJ76303.1 (75 aa, + strand): putative transposase

Assembly line
Modules named Unk have no recorded position, so they may be out of order or listed twice.
Module 2 on clbB (NRPS type1): condensation (DCL) - adenylation selecting alanine, valine [ATP-PPi exchange assay [doi:10.1021/ja312154m]]
Module Unk01 on clbH (NRPS type1): adenylation selecting serine [ATP-PPi exchange assay [doi:10.1038/nchembio.2448]]
Module Unk02 on clbH (NRPS type1): condensation (LCL) - adenylation selecting S-adenosylmethionine [ATP-PPi exchange assay [doi:10.1038/nchembio.2448]]
Module Unk03 on clbJ (NRPS type1): condensation (LCL) - adenylation selecting glycine [Structure-based inference [doi:10.1126/science.aax2685]]
Module Unk04 on clbJ (NRPS type1): condensation (Heterocyclization) - adenylation selecting cysteine [Structure-based inference [doi:10.1126/science.aax2685]]
Module Unk05 on clbK (NRPS type1): condensation (Heterocyclization) - adenylation selecting cysteine [Structure-based inference [doi:10.1126/science.aax2685]]
Module 1 on clbN (NRPS type1): condensation (Starter) - adenylation selecting asparagine [ATP-PPi exchange assay [doi:10.1021/ja312154m]] - epimerase
Module on clbC (PKS trans at): ketosynthase - ACP
Module on clbI (PKS modular): ketosynthase - acyltransferase - ACP
Module on clbK (PKS trans at): ketosynthase - ACP
Module on clbO (PKS trans at): ketosynthase
Module 3 on clbB (PKS modular): ketosynthase - acyltransferase - ketoreductase - dehydratase - enoylreductase - ACP

References: PMID 16902142, PMID 17714479, PMID 23406518, PMID 23744512, PMID 24932672, doi:10.1021/ja312154m, doi:10.1038/nchembio.2448, doi:10.1126/science.aax2685, PMID 31395743